Caption: Signaling pathway of ATF3 in inflammatory pulmonary diseases.
Paper: Activating transcription factor 3: A potential therapeutic target for inflammatory pulmonary diseases. Dandan Li, et al. Immun Inflamm Dis. 2023 Sep;11(9):e1028. PMC10515505, F3
Pathway figure: Activating transcription factor 3: A potential therapeutic target for inflammatory pulmonary diseases
